Automatic matches of the figure's words to Homo sapiens gene names (unchecked): NCOA4, HMOX1, GPX4, ACSL4, LOX

Caption: The molecular mechanisms of the ferroptosis pathway. Ferroptosis is triggered by three main regulatory pathways: iron metabolism, the GPX4 pathway, and lipid metabolism. In the iron metabolism, Fe3+ (ferric iron) is transported into the cell by TfR1 (Transferrin receptor) or obtained through the conversion of the heme group to biliverdin by HMOX1 activity. Then, Fe3+ is reduced to Fe2+ (ferrous iron) by STEAP3. Ferritin degradation by NCOA4 via autophagy also contributes to the labile iron pool. Once in the cytosol, Fe2+ can react with ROS and it generates the hydroxyl radical, promoting PUFA oxidation. The GPX4 pathway is responsible for controlling the lipoperoxidation levels through the reduction of lipid peroxides (PE-AA-OOH) to lipid alcohol (PE-AA-OH), thus GPX4 blockage by RSL3 induces ferroptosis. GPX4 utilizes GSH as a cofactor, therefore the GSH synthesis pathway is directly related to GPX4 activity, and xCT system blockage by Erastin leads to ferroptotic cell death. In the lipid metabolism, AA (as well as other PUFAs) are metabolized by ACSL4 and esterified by LPCAT3. Then, LOXs oxidize PUFAs using Fe2+ as a cofactor, which produces lipid peroxides. Created with BioRender.
Paper: Ferroptosis Modulation: Potential Therapeutic Target for Glioblastoma Treatment. Izadora de Souza, et al. Int J Mol Sci. 2022 Jul;23(13):6879. PMC9266903, F1
Pathway figure: Ferroptosis Modulation: Potential Therapeutic Target for Glioblastoma Treatment
